Curated chemical-gene interactions, Comparative Toxicogenomics Database
Organism: Rattus norvegicus

Interactions in context:
- the compound inhibits the reaction [TNF protein results in increased expression of NOS2 protein] (PMID 16754782)
- the compound inhibits the reaction [TNF protein results in decreased abundance of Cyclic GMP] (PMID 16754782)
- the compound inhibits the reaction [TNF protein results in increased abundance of Nitric Oxide] (PMID 16754782)

Compound: 7-(2-(4-(4-nitrobenzene)piperazinyl)ethyl)-1,3-dimethylxanthine (MeSH C508169)
